Organism: Homo sapiens

Regulation collected from pathway and interaction resources:
- Signalling regulators without a cited paper, each activates [this gene product]: EGFR, FGFR2, JAK1, NR1I3 [Cui2007, Wang]; IL17F, TGFB1 [Wang]
- AR (Androgen receptor) regulates transcription of [this gene product] [HTRIdb; PMID 20610535]
- CEBPA (CCAAT/enhancer-binding protein alpha) induces transcription of [this gene product] [ExTRI, NTNU.Curated, PAZAR, DoRothEA confidence D; PMID 23564383]
- FOXP3 (Forkhead box protein P3) regulates transcription of [this gene product] [HTRIdb; PMID 20554955]
- Small molecules without a cited paper, each acts on [this gene product]: 5743 [CancerDrugsDB]
- Binding partners, no direction known: [this gene product] [HINT, IntAct; PMID 32424158, 32433613, 32433614]

Intercellular roles and location: intracellular, transmembrane

Target: SOAT1
Identifier: P35610
Protein name: Sterol O-acyltransferase 1